Rest: innate immunity interactions
Curated in InnateDB. Organism: Mus musculus.

- Rest interacts with Bsx (physical association; Bsx dna). chromatin immunoprecipitation assay, epithelial cell, teratocarcinoma cell line, PMID 17944879
- Sp1 interacts with Rest (physical association). anti bait coimmunoprecipitation, epithelial cell, teratocarcinoma cell line, PMID 17944879